diallyl disulfide
Apis mellifera, Comparative Toxicogenomics Database, MeSH C028009

Diallyl disulfide results in increased activity of protein:
- HSTRPA (PMID 29445768)

Interactions in context:
- [diallyl disulfide results in increased activity of HSTRPA protein] which results in increased uptake of Calcium (PMID 29445768)
